A KEGG ortholog group

The ortholog described above: xanthan lyase
KEGG ortholog K28960
Symbol: xly
EC: 4.2.2.12
